triflumizol
Mus musculus, Comparative Toxicogenomics Database, MeSH C053549

Triflumizol results in increased expression of mRNA:
- Adipoq, Fabp4, Pparg, Zfp423 (PMID 23086663)

Triflumizol results in decreased expression of mRNA:
- Alpl, Dlk1, Runx2 (PMID 23086663)

Triflumizol results in increased activity of protein:
- Pparg (PMID 23086663)

Interactions in context:
- [triflumizol co-treated with 1-Methyl-3-isobutylxanthine co-treated with Dexamethasone co-treated with INS1 protein] results in increased expression of ADIPOQ mRNA (PMID 23086663)
- [triflumizol co-treated with 1-Methyl-3-isobutylxanthine co-treated with Dexamethasone co-treated with INS1 protein] results in increased expression of CIDEC mRNA (PMID 23086663)
- T 0070907 inhibits the reaction [[triflumizol co-treated with 1-Methyl-3-isobutylxanthine co-treated with Dexamethasone co-treated with INS1 protein] results in increased expression of FABP4 mRNA] (PMID 23086663)
- [triflumizol co-treated with 1-Methyl-3-isobutylxanthine co-treated with Dexamethasone co-treated with INS1 protein] results in increased expression of FABP4 mRNA (PMID 23086663)
- triflumizol inhibits the reaction [[Tetradecanoylphorbol Acetate co-treated with Ionomycin] results in increased expression of IL17A mRNA] (PMID 22289359)
- T 0070907 inhibits the reaction [[triflumizol co-treated with 1-Methyl-3-isobutylxanthine co-treated with Dexamethasone co-treated with INS1 protein] results in increased expression of LEP mRNA] (PMID 23086663)
- T 0070907 inhibits the reaction [[triflumizol co-treated with 1-Methyl-3-isobutylxanthine co-treated with Dexamethasone co-treated with INS1 protein] results in increased expression of LPL mRNA] (PMID 23086663)
- [triflumizol co-treated with 1-Methyl-3-isobutylxanthine co-treated with Dexamethasone co-treated with INS1 protein] results in increased expression of LEP mRNA (PMID 23086663)
- [triflumizol co-treated with 1-Methyl-3-isobutylxanthine co-treated with Dexamethasone co-treated with INS1 protein] results in increased expression of LPL mRNA (PMID 23086663)
- triflumizol binds to and results in increased activity of NR1I2 protein (PMID 21115097, 33049310)
- triflumizol binds to and results in increased activity of PPARG protein (PMID 33049310)
- triflumizol binds to and results in decreased activity of RORA protein (PMID 22289359)
- triflumizol binds to and results in decreased activity of RORC protein (PMID 22289359)

Effects on cell and tissue processes:
- triflumizol promotes the reaction [[[1-Methyl-3-isobutylxanthine co-treated with INS1 protein] affects cellular lipid metabolic process] which results in increased abundance of Lipids], in 3T3-L1 Cells (PMID 34323617)
- triflumizol promotes the reaction [[[Dexamethasone co-treated with 1-Methyl-3-isobutylxanthine co-treated with INS1 protein] affects cellular lipid metabolic process] which results in increased abundance of Lipids], in Skull, Bone Marrow, Stromal Cells, Cell Line (PMID 34323617)
